Adenosine
Homo sapiens, Comparative Toxicogenomics Database, MeSH D000241

Adenosine results in increased expression of mRNA:
- BMP2, BMP4, BMPR1A, CCND1, CREB1, CTNNB1, DKK1, EGF, FZD3, FZD5, GSK3B, LEF1, MYC, TGFB1, TGFB2 (PMID 34070360)
- ADORA3, HIF1A, VEGFA (PMID 20067761)
- CD14, LY96, TLR4 (PMID 21538184)
- DIABLO (PMID 20063052)
- PPARGC1A (PMID 23056435)

Adenosine results in decreased expression of mRNA:
- BCL2L1, BIRC2, BIRC3 (PMID 20063052)
- CFLAR, FADD (PMID 17303086)
- DPP4 (PMID 16611738)

Adenosine results in decreased expression of protein:
- BCL2L1, BIRC2 (PMID 20063052)
- CFLAR (PMID 17303086)
- DPP4 (PMID 16611738)
- MYC (PMID 9808420)

Adenosine results in increased expression of protein:
- ESR1, ESR2 (PMID 29360751)
- DIABLO (PMID 20063052)
- FASLG (PMID 16419169)
- TGFB1 (PMID 34070360)

Adenosine results in increased phosphorylation of protein:
- GSK3B, MAP2K1, MAP2K2, MTOR, RPS6KB1 (PMID 34070360)

Adenosine results in increased activity of protein:
- CASP3, CASP9 (PMID 11570579)
- CASP8 (PMID 17303086)
- CFTR (PMID 15039139)

Adenosine results in increased secretion of protein:
- GDNF, PGF, TGFA (PMID 34070360)
- VEGFA (PMID 20067761)

Adenosine binds to protein:
- ADORA1, ADORA2A, ADORA3 (PMID 18404447)

Adenosine affects the expression of mRNA:
- IGF1, MKI67 (PMID 34070360)

Adenosine results in decreased phosphorylation of protein:
- MAPK1, MAPK3 (PMID 16611738)

Adenosine results in increased localization of protein:
- BAX (PMID 11570579)

Adenosine results in decreased expression of mRNA alternative form:
- CFLAR (PMID 17303086)

Adenosine affects the localization of protein:
- TLR4 (PMID 21538184)

Interactions in context:
- ADA alternative form results in decreased metabolism of Adenosine (PMID 16221767)
- ADA protein results in increased metabolism of Adenosine (PMID 16221767)
- Adenosine analog binds to and affects the activity of ADORA1 protein (PMID 20571079)
- Adenosine analog binds to and results in decreased activity of ADORA1 protein (PMID 18404447)
- PD 81723 affects the reaction [Adenosine analog binds to and affects the activity of ADORA1 protein] (PMID 20571079)
- VUF 5455 affects the reaction [Adenosine analog binds to and affects the activity of ADORA1 protein] (PMID 20571079)
- Adenosine analog binds to and results in decreased activity of ADORA2A protein (PMID 18404447)
- Adenosine promotes the reaction [Lipopolysaccharides results in increased expression of ADORA2A mRNA] (PMID 20067761)
- Adenosine analog binds to and affects the activity of ADORA3 protein (PMID 20571079)
- Adenosine analog binds to and results in decreased activity of ADORA3 protein (PMID 18404447)
- Adenosine analog binds to and results in increased activity of ADORA3 protein (PMID 11520205)
- PD 81723 affects the reaction [Adenosine analog binds to and affects the activity of ADORA3 protein] (PMID 20571079)
- VUF 5455 affects the reaction [Adenosine analog binds to and affects the activity of ADORA3 protein] (PMID 20571079)
- Adenosine inhibits the reaction [Methotrexate results in increased activity of ALPI protein] (PMID 16598758)
- [tofacitinib results in decreased expression of AMPD2 protein] which affects the abundance of Adenosine (PMID 25496463)
- Thymidine inhibits the reaction [Adenosine results in increased localization of BAX protein] (PMID 11570579)
- Dipyridamole inhibits the reaction [Adenosine results in decreased expression of BCL2L1 mRNA] (PMID 20063052)
- Dipyridamole inhibits the reaction [Adenosine results in decreased expression of BCL2L1 protein] (PMID 20063052)
- N-(2-(4-bromocinnamylamino)ethyl)-5-isoquinolinesulfonamide inhibits the reaction [Adenosine results in increased expression of BMP4 mRNA] (PMID 34070360)
- PSB603 inhibits the reaction [Adenosine results in increased expression of BMP4 mRNA] (PMID 34070360)
- ZM 241385 inhibits the reaction [Adenosine results in increased expression of BMP4 mRNA] (PMID 34070360)
- Dipyridamole inhibits the reaction [Adenosine results in increased activity of CASP3 protein] (PMID 17303086)
- Thymidine inhibits the reaction [Adenosine results in increased activity of CASP3 protein] (PMID 11570579)
- Dipyridamole inhibits the reaction [Adenosine results in increased activity of CASP8 protein] (PMID 17303086)
- Thymidine inhibits the reaction [Adenosine results in increased activity of CASP9 protein] (PMID 11570579)
- Dipyridamole inhibits the reaction [Adenosine results in decreased expression of CFLAR mRNA] (PMID 17303086)
- Dipyridamole inhibits the reaction [Adenosine results in decreased expression of CFLAR mRNA alternative form] (PMID 17303086)
- Dipyridamole inhibits the reaction [Adenosine results in decreased expression of CFLAR protein] (PMID 17303086)
- [Isoproterenol co-treated with Adenosine] results in increased activity of CFTR protein (PMID 15039139)
- N-(2-(4-bromocinnamylamino)ethyl)-5-isoquinolinesulfonamide inhibits the reaction [Adenosine results in increased expression of CREB1 mRNA] (PMID 34070360)
- PSB603 inhibits the reaction [Adenosine results in increased expression of CREB1 mRNA] (PMID 34070360)
- ZM 241385 inhibits the reaction [Adenosine results in increased expression of CREB1 mRNA] (PMID 34070360)
- [Adenosine co-treated with Homocysteine] inhibits the reaction [TNF protein results in increased expression of CXCL8 mRNA] (PMID 24224954)
- [Adenosine co-treated with Homocysteine] results in decreased expression of CXCL8 mRNA (PMID 24224954)
- Dipyridamole inhibits the reaction [Adenosine results in increased expression of DIABLO mRNA] (PMID 20063052)
- Dipyridamole inhibits the reaction [Adenosine results in increased expression of DIABLO protein] (PMID 20063052)
- [Adenosine results in decreased phosphorylation of MAPK1 protein] which results in decreased expression of DPP4 mRNA (PMID 16611738)
- [Adenosine results in decreased phosphorylation of MAPK1 protein] which results in decreased expression of DPP4 protein (PMID 16611738)
- [Adenosine results in decreased phosphorylation of MAPK3 protein] which results in decreased expression of DPP4 mRNA (PMID 16611738)
- [Adenosine results in decreased phosphorylation of MAPK3 protein] which results in decreased expression of DPP4 protein (PMID 16611738)
- Adenosine results in increased expression of and results in increased secretion of EGF protein (PMID 34070360)
- Dipyridamole inhibits the reaction [Adenosine results in decreased expression of FADD mRNA] (PMID 17303086)
- Adenosine results in increased expression of and results in increased secretion of FGF6 protein (PMID 34070360)
- Adenosine promotes the reaction [Cesium-137 results in increased expression of and affects the localization of H2AX protein modified form] (PMID 32941855)
- Adenosine results in increased expression of and results in increased secretion of IGF1 protein (PMID 34070360)
- Adenosine results in increased expression of and results in increased secretion of IGF2 protein (PMID 34070360)
- Thymidine inhibits the reaction [Adenosine results in decreased expression of MYC protein] (PMID 9808420)
- Uridine inhibits the reaction [Adenosine results in decreased expression of MYC protein] (PMID 9808420)
- [Adenosine co-treated with Homocysteine] affects the reaction [TNF protein results in increased phosphorylation of NFKBIA protein] (PMID 24224954)
- [Adenosine co-treated with Homocysteine] inhibits the reaction [TNF protein results in increased expression of NFKBIA mRNA] (PMID 24224954)
- [Adenosine co-treated with Homocysteine] results in decreased expression of NFKBIA mRNA (PMID 24224954)
- [Adenosine co-treated with Homocysteine] affects the reaction [TNF protein affects the localization of RELA protein modified form] (PMID 24224954)
- [Adenosine co-treated with Homocysteine] affects the reaction [TNF protein results in increased phosphorylation of RELA protein] (PMID 24224954)
- [Adenosine co-treated with Homocysteine co-treated with TNF protein] results in increased cleavage of RIPK1 protein (PMID 24224954)
- Adenosine inhibits the reaction [SLC28A1 protein results in increased uptake of Uridine] (PMID 9124315)
- SLC28A1 protein affects the transport of Adenosine (PMID 9124315)
- SLC28A2 protein results in increased transport of Adenosine (PMID 10087507)
- Cilostazol inhibits the reaction [SLC29A1 protein results in increased uptake of Adenosine] (PMID 28041785)
- Dipyridamole inhibits the reaction [SLC29A1 protein results in increased uptake of Adenosine] (PMID 28041785)
- draflazine inhibits the reaction [SLC29A1 protein results in increased uptake of Adenosine] (PMID 28041785)
- Ethanol promotes the reaction [SLC29A1 protein alternative form results in increased uptake of Adenosine] (PMID 21283641)
- Ethanol promotes the reaction [SLC29A1 protein results in increased uptake of Adenosine] (PMID 21283641)
- SLC29A1 protein alternative form results in increased uptake of Adenosine (PMID 21283641)
- SLC29A1 protein results in increased uptake of Adenosine (PMID 21283641, 28041785, 9396714)
- Ticagrelor inhibits the reaction [SLC29A1 protein results in increased uptake of Adenosine] (PMID 28041785)
- SLC29A2 protein results in increased uptake of Adenosine (PMID 9396714)
- SLC29A3 protein affects the transport of Adenosine (PMID 19164483)
- Adenosine results in increased expression of and results in increased secretion of TGFB2 protein (PMID 34070360)
- Adenosine promotes the reaction [lipopolysaccharide, E. coli O26-B6 affects the localization of TLR4 protein] (PMID 21538184)
- 5-amino-7-(2-phenylethyl)-2-(2-furyl)pyrazolo(4,3-e)-1,2,4-triazolo(1,5-c)pyrimidine inhibits the reaction [Adenosine inhibits the reaction [lipopolysaccharide, E. coli O26-B6 results in increased secretion of TNF protein]] (PMID 21538184)
- [Adenosine co-treated with Homocysteine] inhibits the reaction [TNF protein results in increased expression of TNFAIP3 mRNA] (PMID 24224954)
- [Adenosine co-treated with Homocysteine] inhibits the reaction [TNF protein results in increased expression of TNFAIP3 protein] (PMID 24224954)
- [Adenosine co-treated with Homocysteine] results in increased susceptibility to TNF protein (PMID 24224954)
- Adenosine inhibits the reaction [lipopolysaccharide, E. coli O26-B6 results in increased expression of TNF mRNA] (PMID 21538184)
- Adenosine inhibits the reaction [lipopolysaccharide, E. coli O26-B6 results in increased secretion of TNF protein] (PMID 21538184)
- ZM 241385 inhibits the reaction [Adenosine inhibits the reaction [lipopolysaccharide, E. coli O26-B6 results in increased secretion of TNF protein]] (PMID 21538184)
- [Adenosine co-treated with Homocysteine] results in decreased expression of TNFAIP3 mRNA (PMID 24224954)
- [Adenosine co-treated with Homocysteine] results in decreased expression of TNFAIP3 protein (PMID 24224954)
- Adenosine promotes the reaction [Cesium-137 results in increased expression of and affects the localization of TP53BP1 protein] (PMID 32941855)
- Adenosine promotes the reaction [Dipyridamole results in increased secretion of VEGFA protein] (PMID 20067761)
- Adenosine results in increased expression of and results in increased secretion of VEGFA protein (PMID 34070360)

Effects on cell and tissue processes:
- Adenosine results in increased actin filament network formation, in Skin, Fibroblasts (PMID 34070360)
- [[Plasticizers co-treated with Cosmetics co-treated with Flame Retardants co-treated with perfluorooctanoic acid co-treated with Phytoestrogens] affects adenosine metabolic process] which affects the abundance of Adenosine, in MCF-7 Cells (PMID 33325755)
- [sodium arsenite affects adenosine metabolic process] which results in increased abundance of Adenosine, in Hep G2 Cells (PMID 38734222)
- Adenosine results in increased apoptotic DNA fragmentation, in HL-60 Cells (PMID 11570579, 9808420)
- Thymidine inhibits the reaction [Adenosine results in increased apoptotic DNA fragmentation], in HL-60 Cells (PMID 9808420)
- Uridine inhibits the reaction [Adenosine results in increased apoptotic DNA fragmentation], in HL-60 Cells (PMID 9808420)
- Adenosine analog results in increased apoptotic process, in HL-60 Cells (PMID 8020596)
- Adenosine results in increased apoptotic process, in HL-60 Cells (PMID 11570579, 8020596, 9808420)
- Adenosine results in increased apoptotic process, in Hep G2 Cells (PMID 16419169)
- Cytochalasin B inhibits the reaction [Adenosine results in increased apoptotic process], in HL-60 Cells (PMID 8020596)
- Dipyridamole inhibits the reaction [Adenosine results in increased apoptotic process], in HL-60 Cells (PMID 8020596, 9808420)
- Thymidine inhibits the reaction [Adenosine results in increased apoptotic process], in HL-60 Cells (PMID 11570579, 9808420)
- Uridine inhibits the reaction [Adenosine results in increased apoptotic process], in HL-60 Cells (PMID 9808420)
- [perfluorooctanoic acid affects ATP metabolic process] which results in decreased abundance of Adenosine, in Neurons, Cell Line, Tumor (PMID 34029635)
- Adenosine results in increased cAMP biosynthetic process, in Skin, Fibroblasts (PMID 34070360)
- [[Adenosine co-treated with Homocysteine] results in increased susceptibility to TNF protein] which results in increased cell death, in Hep G2 Cells (PMID 24224954)
- [[Adenosine co-treated with Homocysteine] results in increased susceptibility to TNF protein] which results in increased cell death, in Hepatocytes, Cells, Cultured (PMID 24224954)
- [Adenosine co-treated with Thymidine] inhibits the reaction [[SLC46A1 protein results in increased susceptibility to Pemetrexed] which affects cell population proliferation], in CHO Cells (PMID 21879757)
- Adenosine inhibits the reaction [[SLC46A1 protein results in increased susceptibility to N-((5-((2-amino-4-oxo-4,7-dihydro-3H-pyrrolo(2,3-d)pyrimidin-6-yl)propyl)thiophen-2-yl)carbonyl)glutamic acid] which results in decreased cell population proliferation], in CHO Cells (PMID 21879757)
- 1,3-bis(4-hydroxyphenyl)-4-methyl-5-(4-(2-piperidinylethoxy)phenol)-1H-pyrazole inhibits the reaction [Adenosine results in increased cellular metabolic process], in MCF-7 Cells (PMID 29360751)
- Adenosine results in increased cellular metabolic process, in MCF-7 Cells (PMID 29360751)
- [Cadmium affects cellular metabolic process] which affects the abundance of Adenosine, in Granulosa Cells, Cell Line, Tumor (PMID 38290317)
- Dronabinol inhibits the reaction [Adenosine results in increased cellular metabolic process], in MCF-7 Cells (PMID 29360751)
- Fulvestrant inhibits the reaction [Adenosine results in increased cellular metabolic process], in MCF-7 Cells (PMID 29360751)
- Adenosine promotes the reaction [Cesium-137 results in increased cellular response to gamma radiation], in Bronchi, Epithelial Cells, Cell Line, Transformed (PMID 32941855)
- Adenosine results in increased DNA catabolic process, in HL-60 Cells (PMID 8020596)
- Adenosine results in decreased histamine secretion mediated by immunoglobulin, in Mast Cells (PMID 6206873)
- Adenosine results in increased histamine secretion mediated by immunoglobulin, in Synovial Membrane, Mast Cells (PMID 9082935)
- homocysteine thiolactone promotes the reaction [Adenosine results in decreased histamine secretion mediated by immunoglobulin], in Mast Cells (PMID 6206873)
- Adenosine affects import across plasma membrane, in Placenta, Cell Line, Tumor (PMID 36801311)
- Adenosine affects import across plasma membrane, in Placenta, Microvilli (PMID 36801311)
- [Adenosine affects import across plasma membrane] which results in decreased uptake of entecavir, in Placenta, Cell Line, Tumor (PMID 36801311)
- [Adenosine affects import across plasma membrane] which results in decreased uptake of entecavir, in Placenta, Microvilli (PMID 36801311)
- [9-(2-hydroxy-3-nonyl)adenine co-treated with Adenosine] results in decreased leukocyte chemotaxis, in Monocytes (PMID 6792274)
- [Adenosine co-treated with 9-(2-hydroxy-3-nonyl)adenine] results in decreased leukocyte chemotaxis, in Leukocytes (PMID 279007)
- homocysteine thiolactone promotes the reaction [[Adenosine co-treated with 9-(2-hydroxy-3-nonyl)adenine] results in decreased leukocyte chemotaxis], in Leukocytes (PMID 279007)
- [[Polystyrenes results in increased abundance of Microplastics] which affects metabolic process] which results in decreased abundance of Adenosine, in Liver, Epithelial Cells, Cell Line, Transformed (PMID 38065500)
- Adenosine results in increased negative regulation of cell population proliferation, in HCT116 Cells (PMID 35866996)
- Adenosine results in increased negative regulation of cell population proliferation, in HT29 Cells (PMID 35866996)
- Adenosine results in increased negative regulation of G1/S transition of mitotic cell cycle, in HCT116 Cells (PMID 35866996)
- [[Cadmium Chloride results in increased abundance of Cadmium] which affects nucleoside metabolic process] which results in decreased abundance of Adenosine, in Adipocytes, Cells, Cultured (PMID 35301059)
- Adenosine results in increased positive regulation of apoptotic process, in HT29 Cells (PMID 35866996)
- Adenosine results in increased positive regulation of apoptotic process, in HCT116 Cells (PMID 35866996)
- Adenosine results in increased positive regulation of canonical Wnt signaling pathway, in Skin, Fibroblasts (PMID 34070360)
- Adenosine results in increased positive regulation of cell migration, in Skin, Fibroblasts (PMID 34070360)
- Adenosine results in increased positive regulation of fibroblast growth factor production, in Skin, Fibroblasts (PMID 34070360)
- Adenosine results in increased positive regulation of mitochondrial membrane potential, in Skin, Fibroblasts (PMID 34070360)
- Adenosine promotes the reaction [Cesium-137 results in increased positive regulation of response to DNA damage stimulus], in Bronchi, Epithelial Cells, Cell Line, Transformed, Chromosomes (PMID 32941855)
- Adenosine promotes the reaction [[Cesium-137 results in increased positive regulation of response to DNA damage stimulus] which results in increased expression of and affects the localization of H2AX protein], in Bronchi, Epithelial Cells, Cell Line, Transformed, Chromosomes (PMID 32941855)
- Adenosine promotes the reaction [[Cesium-137 results in increased positive regulation of response to DNA damage stimulus] which results in increased expression of and affects the localization of H2AX protein modified form], in Bronchi, Epithelial Cells, Cell Line, Transformed, Chromosomes (PMID 32941855)
- Adenosine results in decreased regulation of blood pressure, in Cardiovascular System (PMID 1856416)
- Adenosine results in increased regulation of blood pressure, in Cardiovascular System (PMID 9631984)
- Caffeine promotes the reaction [Adenosine results in increased regulation of blood pressure], in Cardiovascular System (PMID 9631984)
- [Dipyridamole results in increased abundance of Adenosine] which results in decreased regulation of blood pressure, in Cardiovascular System (PMID 9665216)
- [ochratoxin A affects regulation of cellular metabolic process] which results in decreased abundance of Adenosine, in Kidney Tubules, Proximal, Cell Line (PMID 30559759)
- Adenosine results in increased regulation of heart rate, in Heart (PMID 1856416, 3425350)
- [Dipyridamole results in increased abundance of Adenosine] which results in increased regulation of heart rate, in Heart (PMID 9665216)
- Theophylline inhibits the reaction [Adenosine results in increased regulation of heart rate], in Heart (PMID 3425350)
- [Cobalt affects RNA methylation] which affects the methylation of Adenosine, in Neuroglia, Cell Line, Tumor (PMID 32827984)
- [Doxorubicin results in increased RNA methylation] which results in increased methylation of Adenosine, in Myocytes, Cardiac, Hybrid Cells (PMID 34648132)
- METTL14 protein promotes the reaction [[Doxorubicin results in increased RNA methylation] which results in increased methylation of Adenosine], in Myocytes, Cardiac, Hybrid Cells (PMID 34648132)
- [Dipyridamole affects the abundance of Adenosine] which results in increased vasoconstriction, in Kidney (PMID 8423042)
- Adenosine results in increased vasodilation, in Coronary Vessels (PMID 1856416)
- Adenosine results in increased vasodilation, in Forearm, Blood Vessels (PMID 15001965)
- Adenosine results in increased vasodilation, in Cardiovascular System (PMID 17309447, 2225701)
- Adenosine results in increased vasodilation, in Brain (PMID 3396417)
- Adenosine results in increased vasodilation, in Forearm, Muscle, Skeletal, Blood Vessels (PMID 7528848)
- Caffeine inhibits the reaction [Adenosine results in increased vasodilation], in Cardiovascular System (PMID 17309447, 2225701)
- Oxygen deficiency promotes the reaction [Adenosine results in increased vasodilation], in Brain (PMID 3396417)
- Theophylline inhibits the reaction [Adenosine results in increased vasodilation], in Cardiovascular System (PMID 2225701)
